Chorismate biosynthesis in Lactiplantibacillus plantarum (strain ATCC BAA-793 / NCIMB 8826 / WCFS1) (Lactobacillus plantarum)

Class: Metabolic intermediate biosynthesis

Sub-pathway: chorismate from D-erythrose 4-phosphate and phosphoenolpyruvate
Step 2 of 7: 3-dehydroquinate synthase, gene aroB (lp_1086), UniProt Q88XU0, EC 4.2.3.4
  7-phospho-2-dehydro-3-deoxy-D-arabino-heptonate = 3-dehydroquinate + phosphate [RHEA:21968]
  Cofactors: NAD(+), Co(2+), Zn(2+)
  Location: Cytoplasm
  Function: Catalyzes the conversion of 3-deoxy-D-arabino-heptulosonate 7-phosphate (DAHP) to dehydroquinate (DHQ).
  Evidence for the pathway: by sequence model
Step 3 of 7: 3-dehydroquinate dehydratase, gene aroD (lp_3493), UniProt Q88SD8, EC 4.2.1.10
  3-dehydroquinate = 3-dehydroshikimate + H2O [RHEA:21096]
  Function: Involved in the third step of the chorismate pathway, which leads to the biosynthesis of aromatic amino acids. Catalyzes the cis-dehydration of 3-dehydroquinate (DHQ) and introduces the first double bond of the aromatic ring to yield 3-dehydroshikimate.
  Evidence for the pathway: by sequence model
Step 6 of 7: 3-phosphoshikimate 1-carboxyvinyltransferase, gene aroA (lp_2035), UniProt Q88VL2, EC 2.5.1.19
  3-phosphoshikimate + phosphoenolpyruvate => 5-O-(1-carboxyvinyl)-3-phosphoshikimate + phosphate [RHEA:21256]
  Location: Cytoplasm
  Function: Catalyzes the transfer of the enolpyruvyl moiety of phosphoenolpyruvate (PEP) to the 5-hydroxyl of shikimate-3-phosphate (S3P) to produce enolpyruvyl shikimate-3-phosphate and inorganic phosphate.
  Evidence for the pathway: by sequence model
Step 7 of 7: Chorismate synthase, gene aroC (lp_2037), UniProt Q88VL0, EC 4.2.3.5
  5-O-(1-carboxyvinyl)-3-phosphoshikimate = chorismate + phosphate [RHEA:21020]
  Cofactors: FMNH2
  Evidence for the pathway: by sequence model
